MNN10 (SGD:S000002653)
Organism: Saccharomyces cerevisiae S288C
Type: Gene Ontology causal activity model

Annotated activities:
- MNN10 has alpha-1,6-mannosyltransferase activity [direct assay: PMID 10037752]
- MNN10 acts in division septum assembly [mutant phenotype: PMID 16034811]
- MNN10 acts in protein N-linked glycosylation [mutant phenotype: PMID 23210626]
- MNN10 acts in cell wall mannoprotein biosynthetic process [mutant phenotype: PMID 10037752]
Other statements:
- MNN10 (located in endoplasmic reticulum) [high throughput direct assay: PMID 26928762]
- MNN10 (part of mannan polymerase complex) [direct assay: PMID 10037752]